Organism: Arabidopsis thaliana
Source: PlantGSEA

Genes (39):
ACT12, ADG1, APX3, AT1G30880, AT2G21860, AT2G23120, AT2G27330, AT3G53730, AT4G17950, AT4G19390, AT4G38660, CAC1, CAC2, CEL5, CKS2, CSLC12, DELTA-TIP, emb1027, ERF53, FER1, GSTU6, GUN5, HRS1, HTA10, HTA6,
HVA22D, LCR69, NARA5, PDCB1, PIP1;4, PME1, PME3, PSB29, RS27A, SERK2, SNRNP-G, TBL36, TBL39, XTH4

Gene list: DITT_AGROBACTERIUM_DN
Downregulated by comparison of Agrobacterium (Agro)-regulated genes at 48 h with available Datasets from biotic, abiotic, and hormonal treatments on Arabidopsis (Table4 PubmedID:16776300)
Collection: Literature
